Regulon: RhaR regulon
Species: Oceanobacillus iheyensis HTE831
Database: RegPrecise 3
Biological process: Rhamnose utilization
Effector: Rhamnulose-1-phosphate
Regulator family: DeoR
Regulator locus tag: OB0498
Regulog: RhaR - Bacillales
Regulator type: Transcription factor
Regulation mode: repressor
Size: 6 genes in 1 operons
Method: comparative genomics reconstruction; positions are relative to the first gene's start codon

Regulated operons:
- rhaM-rhaY-rhaB-OB0496-rhaD-OB0498. Site: CAAAAAATAACAAAAATAA at -122 (score 3.9). Genes: rhaM (OB0493): L-rhamnose mutarotase; rhaY (OB0494): Predicted L-rhamnose permease RhaY; rhaB (OB0495): Rhamnulokinase (EC 2.7.1.5); OB0496: L-rhamnose isomerase (EC 5.3.1.14); rhaD (OB0497): Rhamnulose-1-phosphate aldolase (EC 4.1.2.19); OB0498: Transcriptional regulator of rhamnose utilization, DeoR family.
